Review of the amino acid metabolism in placental function response to fetal loss and low birth weight in pigs
A review of the amino acid metabolism in placental function response to fetal loss and low birth weight in pigs. Chengquan Tan, et al. J Anim Sci Biotechnol. 2022;13:28. PMC8889744, F3

The L-arginine-NO biosynthetic pathway regulates key vasculogenic and angiogenic factors in endothelial cells and vascular smooth muscle cells in the placenta. Arginine stimulates placental NO synthesis mainly by enhancing the generation of BH4, an essential cofactor for NOSs. Estrogen and progesterone augmented the constitutive and inducible NOS activities and the BH4 concentration in the porcine placenta, thus playing synergetic roles in promoting the placental NO synthesis. The porcine placenta lacks arginase and arginine decarboxylase and thus cannot synthesize ornithine from arginine. NO interacts with critical mediators of angiogenesis (VEGF, PIGF, and the angiopoietins). The induction of angiogenesis by angiopoietin and VEGF proteins is dependent on the amount of VEGF and Ang-1/Ang-2 in endothelial cells. Besides, NO diffuses to the underlying VSMCs where they act on GTP to produce cGMP via guanylate cyclase, which is capable of dilating blood vessels. Ang-1/Ang-2, angiopoietin-1 and angiopoietin-2; BH4, tetrahydrobiopterin; cGMP, cyclic guanosine monophosphate; eNOS, endothelia nitric oxide synthase; Flt-1, fms-like tyrosine kinase-1; GTP, guanosine; mTOR, mechanistic target of rapamycin; NADP+, nicotinamide adenine dinucleotide phosphate; NADPH, nicotinamide adenine dinucleotide phosphate hydrogen; NO, nitric oxide; NOS, nitric oxide synthase; PIGF, placental growth factor; ROS, reactive oxygen species; Tie-2, tunica interna endothelia cell kinase 2; VEGF, vascular endothelial growth factor; VSMCs, vascular smooth muscle cells
